Relations of Homo sapiens NPR1 in HumanCyc, through Pathway Commons
Pathway Commons derived these pairs by rule from the database's reactions. Any PMIDs belong to those reactions, and may not test the pair.

NPR1 catalyses a step that follows the step catalysed by NME1 [PMID 1352257, 7601467, 7761400, 7777544, 7954658, 8838319 and 9 more]; NME2 [PMID 1352257, 7601467, 7761400, 7777544, 7954658, 8838319 and 9 more]; NME2P1; NME3 [PMID 1352257, 7601467, 7761400, 7777544, 7954658, 8838319 and 8 more]; NME4 [PMID 9098850]; NME5; NME6 [PMID 1352257, 7601467, 7761400, 7777544, 7954658, 8838319 and 8 more]; NME7.
NPR1 catalyses a step that precedes the step catalysed by PDE10A [PMID 1352257, 7601467, 7761400, 7777544, 7954658, 8786098 and 24 more]; PDE11A [PMID 1352257, 7601467, 7761400, 7777544, 7954658, 8786098 and 24 more]; PDE6A [PMID 1352257, 7601467, 7761400, 7777544, 7954658, 8786098 and 24 more]; PDE6C [PMID 1352257, 7601467, 7761400, 7777544, 7954658, 8786098 and 24 more]; PDE9A.
NPR1 controls consumption of GTP(4-) [PMID 1352257, 7601467, 7761400, 7777544, 7954658, 8838319 and 8 more].
NPR1 controls production of 3',5'-cyclic GMP(1-) [PMID 1352257, 7601467, 7761400, 7777544, 7954658, 8838319 and 8 more].